Disopyramide Cardiac Action Pathway (SMP0126247)

Organism: Homo sapiens
Category: Metabolite Pathway / Drug Action

Summary:
Disopyramide is a class 1A antiarrhythmic agent used to treat life-threatening ventricular arrhythmias. It can be found under the brand names Norpace and Rythmodan. A class I anti-arrhythmic agent (one that interferes directly with the depolarization of the cardiac membrane and thus serves as a membrane-stabilizing agent) with a depressant action on the heart similar to that of guanidine. It also possesses some anticholinergic and local anesthetic properties. At therapeutic plasma levels, disopyramide shortens the sinus node recovery time, lengthens the effective refractory period of the atrium, and has a minimal effect on the effective refractory period of the AV node. Some side effects of using disopyramide may include dizziness, difficulty urinating, dry mouth, and nausea.

Proteins:
Voltage-dependent P/Q-type calcium channel subunit alpha-1A (CACNA1A, O00555); Voltage-dependent L-type calcium channel subunit beta-1 (CACNB1, Q02641); Voltage-dependent calcium channel subunit alpha-2/delta-2 (CACNA2D2, Q9NY47); Ryanodine receptor 2 (RYR2, Q92736); Tropomyosin alpha-1 chain (TPM1, P09493); Tropomyosin beta chain (TPM2, P07951); Sodium channel protein type 5 subunit alpha (SCN5A, Q14524); Potassium voltage-gated channel subfamily D member 3 (KCND3, Q9UK17); Kv channel-interacting protein 2 (KCNIP2, Q9NS61); Potassium voltage-gated channel subfamily E member 2 (KCNE2, Q9Y6J6); Potassium voltage-gated channel subfamily H member 2 (KCNH2, Q12809); Putative Dol-P-Glc:Glc(2)Man(9)GlcNAc(2)-PP-Dol alpha-1,2-glucosyltransferase (ALG10B, Q5I7T1); Potassium voltage-gated channel subfamily KQT member 1 (KCNQ1, P51787); Potassium voltage-gated channel subfamily E member 1 (KCNE1, P15382); ATP-binding cassette sub-family C member 8 (ABCC8, Q09428); ATP-sensitive inward rectifier potassium channel 8 (KCNJ8, Q15842); ATP-sensitive inward rectifier potassium channel 11 (KCNJ11, Q14654); ATP-binding cassette sub-family C member 9 (ABCC9, O60706); Inward rectifier potassium channel 2 (KCNJ2, P63252); Inward rectifier potassium channel 4 (KCNJ4, P48050); Potassium voltage-gated channel subfamily A member 5 (KCNA5, P22460); Disks large homolog 1 (DLG1, Q12959); G protein-activated inward rectifier potassium channel 1 (KCNJ3, P48549); G protein-activated inward rectifier potassium channel 4 (KCNJ5, P48544); Potassium channel subfamily K member 1 (KCNK1, O00180); Potassium/sodium hyperpolarization-activated cyclic nucleotide-gated channel 4 (HCN4, Q9Y3Q4); Voltage-dependent T-type calcium channel subunit alpha-1H (CACNA1H, O95180); Voltage-dependent T-type calcium channel subunit alpha-1G (CACNA1G, O43497); cAMP-dependent protein kinase catalytic subunit alpha (PRKACA, P17612); cAMP-dependent protein kinase type I-alpha regulatory subunit (PRKAR1A, P10644)

Compounds and other labels in the diagram:
Calcium; Disopyramide; Potassium; Sodium; Troponin

References:
PMID 29126136, PMID 32491366, PMID 36878205, PMID 474380, PMID 2285495, PMID 15046072, PMID 8809036, PMID 11159936, PMID 21349352, PMID 23280837, PMID 28895081, PMID 11287421, PMID 10676964, PMID 11263977, PMID 11034315, PMID 11101505, PMID 15368194, PMID 19412172, PMID 8159766, PMID 9600240